hyaluronate lyase
KEGG reaction R02465

Equation
Hyaluronate <=> n 3-(4-Deoxy-beta-D-gluc-4-enuronosyl)-N-acetyl-D-glucosamine

Compounds
Hyaluronate (C00518, (C14H21NO12)n)
3-(4-Deoxy-beta-D-gluc-4-enuronosyl)-N-acetyl-D-glucosamine (C04794, C14H21NO11)

Substrate-product pairs
Hyaluronate / 3-(4-Deoxy-beta-D-gluc-4-enuronosyl)-N-acetyl-D-glucosamine (RC00722)

Enzymes
4.2.99.2 Transferred to (EC 4.2.2.1)

Comment
Same as: R06242

Cross-references
RHEA: 50243
